Curated chemical-gene interactions, Comparative Toxicogenomics Database
Organism: organism not stated

Interactions in context:
- the compound inhibits the reaction [1-Methyl-3-isobutylxanthine promotes the reaction [8-((4-chlorophenyl)thio)cyclic-3',5'-AMP results in decreased activity of KCNC2 protein]] (PMID 7643197)
- the compound inhibits the reaction [Gabapentin results in increased activity of KCNJ1 protein] (PMID 18311184)

Effects on cell and tissue processes:
- the compound inhibits the reaction [ADM protein results in increased lipid catabolic process], in Adipocytes, Cells, Cultured (PMID 18685068)
- the compound results in increased negative regulation of cAMP-dependent protein kinase activity (PMID 32717242)

Compound: KT 5720 (MeSH C057416)
